rRNA small subunit pseudouridine methyltransferase Nep1
EC 2.1.1.260
Class: Transferases > Transferring one-carbon groups > Methyltransferases
Systematic name: S-adenosyl-L-methionine:18S rRNA (pseudouridine1191-N1)-methyltransferase
Also called: Nep1; nucleolar essential protein 1

[Reaction]
- S-adenosyl-L-methionine + pseudouridine1191 in yeast 18S rRNA = S-adenosyl-L-homocysteine + N1-methylpseudouridine1191 in yeast 18S rRNA

[Substrates]
- S-adenosyl-L-methionine; pseudouridine1191 in yeast 18S rRNA

[Products]
- S-adenosyl-L-homocysteine; N1-methylpseudouridine1191 in yeast 18S rRNA

[Comment]
- This enzyme, which occurs in both prokaryotes and eukaryotes, recognizes specific pseudouridine residues (Psi) in small subunits of ribosomal RNA based on the local RNA structure. It recognizes Psi914 in 16S rRNA from the archaeon Methanocaldococcus jannaschii, Psi1191 in yeast 18S rRNA, and Psi1248 in human 18S rRNA.

[Orthologs]
- rRNA small subunit pseudouridine methyltransferase Nep1 (EMG1, NEP1, K14568): human EMG1; budding yeast EMG1; Arabidopsis AT3G57000

[History]
- EC 2.1.1.260 created 2012

[References]
- Taylor AB et al. The crystal structure of Nep1 reveals an extended SPOUT-class methyltransferase fold and a pre-organized SAM-binding site. Nucleic Acids Res 36:1542-54 (2008) PMID:18208838
- Wurm JP et al. The ribosome assembly factor Nep1 responsible for Bowen-Conradi syndrome is a pseudouridine-N1-specific methyltransferase. Nucleic Acids Res 38:2387-98 (2010) PMID:20047967
- Meyer B et al. The Bowen-Conradi syndrome protein Nep1 (Emg1) has a dual role in eukaryotic ribosome biogenesis, as an essential assembly factor and in the methylation of Psi1191 in yeast 18S rRNA. Nucleic Acids Res 39:1526-37 (2011) PMID:20972225
